A biosynthetic gene cluster
Organism: Streptomyces flavidovirens DSM 40150 (NCBI taxon 1123320)
Biosynthetic class: NRPS, Type V
Locus: NZ_AUBE01000003.1, positions 139439-141323. Evidence linking the locus to the compound: Heterologous expression [doi:10.1002/anie.202200377]
Annotation: completeness complete, quality high, entry pending.

Genes, in cluster order
- G412_RS0105875 (WP_028811244.1): cytochrome P450. predicted role: biosynthetic, additional; domains p450
- G412_RS0105880 (WP_078606819.1): tRNA-dependent cyclodipeptide synthase. predicted role: biosynthetic; domains cycdipepsynth, CDPS

References: doi:10.1002/anie.202200377

This cluster makes mycocyclosin, guatyromycine A, guatyromycine B (MIBiG BGC0003079).

Compounds
- mycocyclosin: C18H16N2O4, 324.1110 Da; class Tyrosine-derived, Diketopiperazine; SMILES C1[C@H]2C(=O)N[C@@H](CC3=CC(=C(C=C3)O)C4=C(C=CC1=C4)O)C(=O)N2; structure evidence: NMR [doi:10.1002/anie.202200377]; Mass spectrometry [doi:10.1002/anie.202200377]
- guatyromycine A: C23H21N7O5, 475.1604 Da; class Tyrosine-derived, Diketopiperazine; SMILES O=C([C@H](CC1=CC=C(OC2=NC(C(NC(N)=N3)=O)=C3N2)C=C1)N4)N[C@@H](CC5=CC=C(O)C=C5)C4=O; structure evidence: NMR [doi:10.1002/anie.202200377]; Mass spectrometry [doi:10.1002/anie.202200377]
- guatyromycine B: C23H20N6O5, 460.1495 Da; class Tyrosine-derived, Diketopiperazine; SMILES O=C([C@H](CC1=CC=C(OC2=NC(NC=N3)=C3C(N2)=O)C=C1)N4)N[C@@H](CC5=CC=C(O)C=C5)C4=O; structure evidence: NMR [doi:10.1002/anie.202200377]